MNXR167977: reaction in the MetaNetX namespace

Reaction: (9Z)-octadecenoate + sphing-4-enine = N-(9Z-octadecenoyl)-sphing-4-enine + H2O
Mass and charge balanced.
Compounds:
- (9Z)-octadecenoate (MNXM1364393; chebi:30823), C18H33O2, charge -1, SMILES CCCCCCCC/C=C\CCCCCCCC(=O)[O-]
- sphing-4-enine (MNXM1364421; chebi:57756), C18H38NO2, charge 1, SMILES CCCCCCCCCCCCC/C=C/[C@@H](O)[C@@H]([NH3+])CO
- N-(9Z-octadecenoyl)-sphing-4-enine (MNXM46121; chebi:77996), C36H69NO3, charge 0, SMILES CCCCCCCC/C=C\CCCCCCCC(=O)N[C@@H](CO)[C@H](O)/C=C/CCCCCCCCCCCCC
- H2O (WATER; mnx:WATER), H2O, charge 0, SMILES [H]O[H]

The same reaction in each source database:
- Rhea 41299: N-(9Z-octadecenoyl)-sphing-4-enine + H2O = sphing-4-enine + (9Z)-octadecenoate
